Ethylene Dibromide
Mus musculus, Comparative Toxicogenomics Database, MeSH D015946

Ethylene Dibromide results in increased expression of mRNA:
- Arid3a, Mapk10, Pld3, Tcfl5, Tph1, Trp63, Trpv2 (PMID 15612046)
- Acsm1, Ces1g, Nqo1 (PMID 17311802)

Ethylene Dibromide results in decreased expression of mRNA:
- Ecm1, Lef1, Ppp1r1c, St7l (PMID 15612046)
- Ephx1 (PMID 17311802)

Ethylene Dibromide results in decreased expression of protein:
- Fgfrl1, Gtf2ird1, Krt10, Rad18 (PMID 22434383)

Ethylene Dibromide results in increased expression of protein:
- Igh-VJ558, Nherf1, Pard3 (PMID 22434383)

Ethylene Dibromide results in increased activity of protein:
- Ggt1 (PMID 12628311)
- Nfe2l2 (PMID 30114225)

Interactions in context:
- Phentolamine inhibits the reaction [Ethylene Dibromide results in increased activity of GGT1 protein] (PMID 12628311)
- Phenylephrine promotes the reaction [Ethylene Dibromide results in increased activity of GGT1 protein] (PMID 12628311)
